L-histidine biosynthesis in Koribacter versatilis (strain Ellin345)

Class: Amino-acid biosynthesis

Sub-pathway: L-histidine from 5-phospho-alpha-D-ribose 1-diphosphate
Step 1 of 9: ATP phosphoribosyltransferase, gene hisG (Acid345_3682), UniProt Q1IKB7, EC 2.4.2.17
  1-(5-phospho-beta-D-ribosyl)-ATP + diphosphate = 5-phospho-alpha-D-ribose 1-diphosphate + ATP [RHEA:18473]
  Cofactors: Mg(2+)
  Regulation: Feedback inhibited by histidine.
  Location: Cytoplasm
  Function: Catalyzes the condensation of ATP and 5-phosphoribose 1-diphosphate to form N'-(5'-phosphoribosyl)-ATP (PR-ATP). Has a crucial role in the pathway because the rate of histidine biosynthesis seems to be controlled primarily by regulation of HisG enzymatic activity.
  Evidence for the pathway: by sequence model
Step 5 of 9: Imidazole glycerol phosphate synthase subunit HisF, gene hisF (Acid345_3687), UniProt Q1IKB2, EC 4.3.2.10
  5-[(5-phospho-1-deoxy-D-ribulos-1-ylimino)methylamino]-1-(5-phospho-beta-D-ribosyl)imidazole-4-carboxamide + L-glutamine = D-erythro-1-(imidazol-4-yl)glycerol 3-phosphate + 5-amino-1-(5-phospho-beta-D-ribosyl)imidazole-4-carboxamide + L-glutamate + H(+) [RHEA:24793]
  Location: Cytoplasm
  Function: IGPS catalyzes the conversion of PRFAR and glutamine to IGP, AICAR and glutamate. The HisF subunit catalyzes the cyclization activity that produces IGP and AICAR from PRFAR using the ammonia provided by the HisH subunit.
  Evidence for the pathway: by sequence model
Step 6 of 9: Imidazoleglycerol-phosphate dehydratase, gene hisB (Acid345_3685), UniProt Q1IKB4, EC 4.2.1.19
  D-erythro-1-(imidazol-4-yl)glycerol 3-phosphate = 3-(imidazol-4-yl)-2-oxopropyl phosphate + H2O [RHEA:11040]
  Location: Cytoplasm
  Evidence for the pathway: by sequence model
